Automatic matches of the figure's words to Homo sapiens gene names (unchecked): MDM2, ATM, BRCA2, RAD51, NUSAP1
Automatic matches of the figure's words to Mus musculus gene names (unchecked): Mdm2, Atm, Brca2, Rad51, Nusap1

Caption: RAD51 bound with the C-terminus of NUSAP1, meanwhile the SAP domain at the N-terminus of NUSAP1 may promote SUMOylation of RAD51, which prevented it from degradation, contributing to DNA damage repair pathway and promoting cancer cell growth or enhancing therapy resistance.
Paper: Nucleolar and spindle associated protein 1 enhances chemoresistance through DNA damage repair pathway in chronic lymphocytic leukemia by binding with RAD51. Yang Han, et al. Cell Death Dis. 2021 Nov;12(11):1083. PMC8593035, F7
Pathway figure: Mechanism of NUSAP1 promoting DNA repair process by binding with RAD51
